# Inositol polyphosphate 1-phosphatase (INPP1, UniProt P49441)

Organism: Homo sapiens
Cofactors: Magnesium
EC: 3.1.3.57

## Reactions catalysed
1D-Myo-inositol 1,4-bisphosphate + Water => D-Myo-inositol 4-phosphate + Phosphoric acid
Inositol 1,3,4-trisphosphate + Water => 1D-Myo-inositol 3,4-bisphosphate + Phosphoric acid
1D-Myo-inositol 1,3,4,6-tetrakisphosphate + Water => 1D-Myo-inositol 3,4-bisphosphate + Pyrophosphate
1D-Myo-inositol 1,4-bisphosphate => D-Myo-inositol 4-phosphate